Trehalose degradation in Escherichia coli (strain K12 / MC4100 / BW2952)

Class: Glycan degradation

Sub-pathway: D-glucose from alpha,alpha-trehalose
Step 1 of 1: Cytoplasmic trehalase, gene treF (BWG_3208), UniProt C4ZW66, EC 3.2.1.28
  alpha,alpha-trehalose + H2O = alpha-D-glucose + beta-D-glucose [RHEA:32675]
  Location: Cytoplasm
  Function: Hydrolyzes trehalose to glucose. Could be involved, in cells returning to low osmolarity conditions, in the utilization of the accumulated cytoplasmic trehalose, which was synthesized in response to high osmolarity.
  Evidence for the pathway: by sequence model
